50S ribosomal protein 6
KEGG ortholog K19035
Symbol: PSRP6

Pathways
Ribosome (map03010)

Functional classification
KEGG Orthology (KO) > Brite Hierarchies > Protein families: genetic information processing > Ribosome
Ribosome > Ribosomal proteins > Mitochondria/ Chloroplast > Large subunit
Ribosomal proteins [br01610.html] > Ribosomal proteins in prokaryotes and eukaryotes

Genes in model organisms
Arabidopsis thaliana (thale cress): PSRP6
Oryza sativa japonica (Japanese rice): 4350706

References
Tiller N et al. The plastid-specific ribosomal proteins of Arabidopsis thaliana can be divided into non-essential proteins and genuine ribosomal proteins. Plant J 69:302-16 (2012) doi:10.1111/j.1365-313X.2011.04791.x
